an N(1)-methyladenosine in mRNA (cpd42278) in ModelSEED biochemistry

Formed in:
- S-Adenosyl-L-methionine + an adenosine in mRNA <=> S-Adenosyl-homocysteine + H+ + an N(1)-methyladenosine in mRNA (rxn53885)
Consumed in:
- O2 + 2-Oxoglutarate + an N(1)-methyladenosine in mRNA <=> CO2 + Succinate + Formaldehyde + an adenosine in mRNA (rxn52812)